# Regulatory protein SdiA (sdiA, b1916, UniProt P07026)

Organism: Escherichia coli K-12 MG1655
General function: transcription, DNA-templated
Specific function: Activates cell division by specifically increasing transcription from one of the two promoters that lie immediately upstream of the ftsQAZ gene cluster. Activates ydiV expression in response to extracellular autoinducer AI-1 (Vibrio fischeri autoinducer oxoC6).

## Gene Ontology
Function: cell cycle; cell division; DNA binding; positive regulation of cytokinesis; positive regulation of DNA-templated transcription, initiation; sequence-specific DNA binding transcription factor activity; transcription, DNA-templated